A drug

Properties:
  Formula: C16H14F3IN2O4
  Exact mass: 481.9950
  Mol weight: 482.19

Efficacy:
  Antineoplastic, Mitogen-activated extracellular signal-regulated kinase (MEK) inhibitor

Diseases:
  Neurofibromatosis type 1, with plexiform neurofibromas

Targets:
  MAP2K (MEK)

Pathways of the targets:
  MAPK signaling pathway (hsa04010)
  ErbB signaling pathway (hsa04012)
  Ras signaling pathway (hsa04014)
  Pathways in cancer (hsa05200)
  Glioma (hsa05214)

Networks:
  Glioma (nt06273)
  MAPK signaling (nt06526)

Metabolism:
  Enzyme: UGT1A6, UGT2B7, CES

Class:
  Antineoplastic
  DG03137  MEK inhibitor
  Metabolizing enzyme substrate
  DG02970  CES substrate
  DG02924  UGT substrate
  DG03335  UGT1A6 substrate
  DG03190  UGT2B7 substrate

This drug is Mirdametinib (USAN).
KEGG drug D11675
Also called: Gomekli (TN); Ezmekly (TN)

Classification:
  Anatomical Therapeutic Chemical (ATC) classification > L ANTINEOPLASTIC AND IMMUNOMODULATING AGENTS > L01 ANTINEOPLASTIC AGENTS > L01E PROTEIN KINASE INHIBITORS > L01EE Mitogen-activated protein kinase (MEK) inhibitors > L01EE05 Mirdametinib
  Drug groups > Antineoplastic > DG03137  MEK inhibitor
  Drug groups > Metabolizing enzyme substrate > DG02970  CES substrate
  Drug groups > Metabolizing enzyme substrate > DG02924  UGT substrate > DG03335  UGT1A6 substrate
  Drug groups > Metabolizing enzyme substrate > DG02924  UGT substrate > DG03190  UGT2B7 substrate
  Target-based classification of drugs > Protein kinases > Serine/threonine kinases > STE group > MAP2K (MEK)
  New drug approvals in the USA [br08319.html] > New molecular entities and new therapeutic biological products
  New drug approvals in Europe [br08329.html] > European public assessment reports (EPAR) authorised medicine
  New drug approvals in the USA, Europe and Japan [br08328.html] > Approval dates by FDA, EMA and PMDA
  Drug metabolizing enzymes and transporters [br08309.html] > Drug metabolizing enzymes

Comment:
  ATC code: L01EE05
  Product: D11675<US>

Cross-references:
  CAS: 391210-10-9
  PubChem: 405226542
  PDB-CCD: 4BM[PDBj]
